ATP5F1B (ATP synthase, H+ transporting, mitochondrial F1 complex, beta polypeptide)
Signalling relations curated in SPIKE. Organism: Homo sapiens.

- Member of: ATPase CF(1) (complex)
- Interacts with: OTX2 (IP) [PMID 16713569]; ATPAF1 (Y2H) [PMID 17145710]; VCL (IP) [PMID 16189514]; KLHL8 (IP) [PMID 16713569]; IKBKG (Y2H) [PMID 14743216, 17145710]; YWHAZ [PMID 15161933]; YWHAG [PMID 15324660]; EGFR (Y2H) [PMID 17145710]; APOA1 (IP) [PMID 16189514]; TRIM63 (Y2H) [PMID 18157088]; SMURF2 (Y2H) [PMID 18157088]; PSME3 (IP) [PMID 16169070, 16713569]